Curated chemical-gene interactions, Comparative Toxicogenomics Database
Organism: Mus musculus

The compound results in increased expression of protein:
- Ifng (PMID 21747864)

Effects on cell and tissue processes:
- the compound results in increased lymphocyte proliferation, in Lymph Nodes, Lymphocytes (PMID 21747864)

Compound: 1-chloro-4-(trifluoromethyl)benzene (MeSH C476938)
